Pathway figure: Angiogenic signaling pathway and angiogenesis
Paper: Recent Advancements of Nanomedicine towards Antiangiogenic Therapy in Cancer. Anubhab Mukherjee, et al. Int J Mol Sci. 2020 Jan;21(2):455. PMC7013812, F1
Candidate Homo sapiens genes, from OCR of the figure and alias matching: HIF1A, MMP9, MMP15, MMP16, MMP17, MMP19, MMP24, MMP28, MMP21, MMP1, MMP2, MMP3, MMP7, MMP8, MMP10, MMP11, MMP12, MMP13, MMP14, MMP23B, MMP20, MMP27, MMP25, FGF1, FGF7, FGF8, FGF10, FGF11, FGF12, FGF13, FGF14, FGF23, FGF18, FGF20, FGF22, FGF2, FGF3, FGF4, FGF5, FGF6, FGF9, FGF17, FGF16, FGF19, FGF21, VEGFD, VEGFB, PGF, VEGFA, VEGFC, PDGFB, PDGFA, PDGFC, PDGFD, TEK, TIE1, TAM

Caption: Angiogenic signaling pathway and angiogenesis. Tumor cell induces a complex cascade of angiogenic signaling and activates downstream cellular events in multiple cell types, especially the endothelial cells, leading to angiogenesis. Pro-angiogenic factors include fibroblast growth factor (FGF) families, vascular endothelial growth factor (VEGF), platelet-derived growth factor (PDGF), transforming growth factors-alpha/beta (TGF-α/β), and angiopoietin (Ang 1,2) and the associated receptors. The detachment of the perivascular cells from the mature blood vessels initiates vessel remodeling and endothelial cell proliferation. Platelets become activated and recruited to the sites of the exposed basement membrane. Tumor-associated macrophages (TAM) produce angiogenic factors such as VEGF, MMPs and urokinase-type plasminogen activator (uPA). On the other hand, precursor endothelial cells move to the perceived wound site and release angiogenic factors. The activated endothelial cells release proteases and lead to extracellular matrix (ECM) remodeling, followed by directional sprouting. The signaling cascades activate tube formation and branching, followed by vessel arterio-venous patterning and maturation. Cancer progenitor/stem cells can differentiate to endothelial cells, and thereby participates directly in angiogenesis.
